Organism: Bacillus subtilis 168
Source: SubtiWiki

Genes in order:
1. yvaF (BSU_33580): unknown
2. yvaE (BSU_33570): subunit of unidentified multidrug transporter
3. yvaD (BSU_33560): subunit of unidentified multidrug transporter

Operon: yvaF->yvaD operon
